UDP-2,4-diacetamido-2,4,6-trideoxy-beta-L-altropyranose hydrolase
EC 3.6.1.57
Class: Hydrolases > Acting on acid anhydrides > In phosphorus-containing anhydrides
Systematic name: UDP-2,4-diacetamido-2,4,6-trideoxy-beta-L-altropyranose hydrolase
Also called: PseG; UDP-6-deoxy-AltdiNAc hydrolase; Cj1312; UDP-2,4-bis(acetamido)-2,4,6-trideoxy-beta-L-altropyranose hydrolase

Reaction
- UDP-2,4-diacetamido-2,4,6-trideoxy-beta-L-altropyranose + H2O = 2,4-diacetamido-2,4,6-trideoxy-beta-L-altropyranose + UDP

Reactions in KEGG
- UDP-2,4-bis(acetamido)-2,4,6-trideoxy-beta-L-altropyranose + H2O <=> 2,4-Bis(acetamido)-2,4,6-trideoxy-beta-L-altropyranose + UDP (R09834)

Substrates
- UDP-2,4-diacetamido-2,4,6-trideoxy-beta-L-altropyranose; H2O

Products
- 2,4-diacetamido-2,4,6-trideoxy-beta-L-altropyranose; UDP

Pathways
- O-Antigen nucleotide sugar biosynthesis (map00541)
- Metabolic pathways (map01100)

Comment
- The enzyme is involved in biosynthesis of pseudaminic acid.

Orthologs
- UDP-2,4-diacetamido-2,4,6-trideoxy-beta-L-altropyranose hydrolase (pseG, K15897)

History
- EC 3.6.1.57 created 2011

References
- Liu F and Tanner ME. PseG of pseudaminic acid biosynthesis: a UDP-sugar hydrolase as a masked glycosyltransferase. J Biol Chem 281:20902-9 (2006) PMID:16728396
- Schoenhofen IC et al. Elucidation of the CMP-pseudaminic acid pathway in Helicobacter pylori: synthesis from UDP-N-acetylglucosamine by a single enzymatic reaction. Glycobiology 16:8C-14C (2006) PMID:16751642
